Purine metabolic pathway
Exposure of C57BL/6J mice to long photoperiod during early life stages increases body weight and alters plasma metabolomic profiles in adulthood. Tatsuhiro Uchiwa, et al. Physiol Rep. 2016 Sep;4(18):e12974. PMC5037922, F6

Purine metabolic pathway. Graphs for each metabolite show the relative area values of metabolites in SDC and 0–4 LD. Levels of inosine and guanosine were significantly higher in 0–4 LD than in SDC. *P < 0.05, t‐test.
